MNXR144704: anteisoheptadecanoyl-UDP-glucosyltransferase (diglucosyl)

Reaction: UDP (MNXM1102128) + Diglucosyl-1,2 dianteisoheptadecanoylglycerol (MNXM6240) = UDP-alpha-D-glucose (MNXM1364019) + Monoglucosyl-1,2 dianteisoheptadecanoylglycerol (MNXM7535)
Not balanced or not checked.
Compounds:
- UDP (MNXM1102128; chebi:58223), C9H11N2O12P2, charge -3, SMILES O=C1C=CN([C@@H]2O[C@H](COP(=O)([O-])OP(=O)([O-])[O-])[C@@H](O)[C@H]2O)C(=O)N1
- Diglucosyl-1,2 dianteisoheptadecanoylglycerol (MNXM6240; seedM:cpd15732)
- UDP-alpha-D-glucose (MNXM1364019; chebi:58885), C15H22N2O17P2, charge -2, SMILES O=C1C=CN([C@@H]2O[C@H](COP(=O)([O-])OP(=O)([O-])O[C@H]3O[C@H](CO)[C@@H](O)[C@H](O)[C@H]3O)[C@@H](O)[C@H]2O)C(=O)N1
- Monoglucosyl-1,2 dianteisoheptadecanoylglycerol (MNXM7535; seedM:cpd15741)

The same reaction in each source database:
- ModelSEED rxn10275 (anteisoheptadecanoyl-UDP-glucosyltransferase (diglucosyl)): UDP-glucose + Monoglucosyl-1,2 dianteisoheptadecanoylglycerol = UDP + Diglucosyl-1,2 dianteisoheptadecanoylglycerol
